Targeting autophagy to enhance anti-PD-1/PD-L1 therapy
Perspectives of Targeting Autophagy as an Adjuvant to Anti-PD-1/PD-L1 Therapy for Colorectal Cancer Treatment. Nasrah ALKhemeiri, et al. Cells. 2025 May;14(10). PMC12110659, F4

Targeting autophagy to enhance anti-PD-1/PD-L1 therapy. (1) Autophagy induction: facilitates the degradation of PD-L1 through lysosomal pathways; by facilitating this degradation, the signaling associated with immune checkpoints is diminished. Autophagy transports cytoplasmic antigens to lysosomes, where they are processed and then loaded onto MHC class II molecules. This process enhances the presentation of endogenous antigens to CD4+ T-cells. Additionally, autophagy can aid in the processing of antigens for presentation on MHC class I molecules, which influences CD8+ T-cell responses. MHC-I molecules are identified and bound by the protein NBR1. Following recognition, MHC-I components are transported to lysosomes, where they undergo degradation via the autophagic pathway. (2) Autophagy inhibition: impaired the degradation of PD-L1, leading to its accumulation on the cell surface and boosting the therapeutic efficacy of PD-L1 blockade

Candidate Homo sapiens genes, from OCR of the figure and alias matching: CD44, CD4, NBR1
